Isoflurophate
Caenorhabditis elegans, Comparative Toxicogenomics Database, MeSH D007531

Isoflurophate results in decreased activity of protein:
- ACHE (PMID 33176172)

Effects on cell and tissue processes:
- Isoflurophate results in decreased pharyngeal pumping, in Pharynx (PMID 33176172)
